b3gat3 (ZFIN:ZDB-GENE-020419-3)
GO-CAM causal activity model. Organism: Danio rerio.

Annotated activities:
- b3gat3 acts causally upstream of or within proteoglycan biosynthetic process [PMID 21294126]
- b3gat3 acts causally upstream of or within extracellular matrix organization [PMID 21506131]
- b3gat3 acts causally upstream of or within cartilage development [PMID 21294126]
- b3gat3 acts causally upstream of or within chondroitin sulfate proteoglycan biosynthetic process [PMID 22869369]
- b3gat3 acts causally upstream of or within heparan sulfate proteoglycan biosynthetic process [PMID 22869369]